acetylleucine
Mus musculus, Comparative Toxicogenomics Database, MeSH C088117

Effects on cell and tissue processes:
- [Diquat affects amino acid metabolic process] which results in increased abundance of acetylleucine, in Kidney (PMID 36851058)
- [Dextran Sulfate affects leucine metabolic process] which results in increased abundance of acetylleucine, in Testis (PMID 35093514)
